Complex: SCF(COI1) ubiquitin ligase complex, variant CUL1-RBX1B-ASK20
Organism: Arabidopsis thaliana
Complex Portal accession: CPX-1468
Also called: Cullin-Really Interesting New Gene E3 Ligase 1; SCF-COI1 ubiquitin-ligase complex; CRL1 complex; Cullin-RING Ligase 1 complex; Cullin-RING ubiquitin Ligase 1 complex; Cullin-RING E3 ubiquitin ligase 1
Assembly: Heterotetramer

SCF(COI1) is a member of the SCF (Skp1-Cullin-F-box) E3 ubiquitin ligase family, which catalyse the last step of ubiquitination cascade, promoting transfer of ubiquitin from an E2 enzyme to form a covalent bond with a substrate lysine. It perceives jasmonate signal and degrades Jasmonate ZIM Domain (JAZ) proteins, which repress the transcription factor MYC2 (Q39204) that binds to cis-acting elements of jasmonate response genes.

Properties: CUL1 is rigid and elongated and functions as a scaffold in the complex. ASK20 binds to the N-terminal Cullin repeat region 1 of CUL1 (CR1) and acts as an adapter recruiting the F-box protein COI1 which binds jasmonate and the substrate JAZ proteins. RBX1B binds to the C-terminal cullin-homology domain of CUL1 (CH) and recruits the E2 enzyme. N-terminal tri-helical F-box motif of COI1 binds to ASK20 via its C-terminal horseshoe-shaped solenoid domain formed by 18 tandem leucine-rich repeats (LRR). The top surface of the COI1 LRR domain has three long intra-repeat loops (loop-2, loop-12 and loop-14) that are involved in hormone and polypeptide substrate binding. The short Glu200-Val220 sequence of JAZ family protein TIFY10A (Q9LMA8) functions as the JAZ1 degron. Inositol pentakisphosphate functions as a cofactor of COI1 and potentiates jasmonate perception by the complex.

Gene Ontology: SCF ubiquitin ligase complex (GO:0019005); jasmonic acid mediated signaling pathway (GO:0009867); response to jasmonic acid (GO:0009753)

Components:
ASK20 (SKP1-like protein 20, UniProt A8MQG7), 1 copy
jasmonates (CHEBI:24937), 1 copy
zinc(2+) (CHEBI:29105), 3 copies
COI1 (Coronatine-insensitive protein 1, UniProt O04197), 1 copy
CUL1 (Cullin-1, UniProt Q94AH6), 1 copy
RBX1B (RING-box protein 1b, UniProt Q9M2B0), 1 copy

EC: 2.3.2.27
Evidence: biological system reconstruction evidence based on inference from background scientific knowledge used in manual assertion (ECO:0005547)
References: PMID 21554755, PMID 20927106